Luna2013_CircadianClock_SIRT1 (BioModels MODEL2112310002)

An in silico model to examine damage-induced circadian phase shifts by investigating a possible mechanism linking circadian rhythms to metabolism. The proposed model involves two DNA damage response proteins, SIRT1 and PARP1, that are each consumers of nicotinamide adenine dinucleotide (NAD), a metabolite involved in oxidation-reduction reactions and in ATP synthesis.
Publication: Predicted Role of NAD Utilization in the Control of Circadian Rhythms during DNA Damage Response. | Luna A, McFadden GB, Aladjem MI, Kohn KW | PLoS computational biology , 5/ 2015 , Volume 11 , Issue 5 , pages: e1004144 , PubMed ID: 26020938 | Laboratory of Molecular Pharmacology, National Cancer Institute, Bethesda, Maryland, United States of America; Department of Bioinformatics, Boston University, Boston, Massachusetts, United States of America. | The circadian clock is a set of regulatory steps that oscillate with a period of approximately 24 hours influencing many biological processes. These oscillations are robust to external stresses, and in the case of genotoxic stress (i.e. DNA damage), the circadian clock responds through phase shifting with primarily phase advancements. The effect of DNA damage on the circadian clock and the mechanism through which this effect operates remains to be thoroughly investigated. Here we build an in silico model to examine damage-induced circadian phase shifts by investigating a possible mechanism linking circadian rhythms to metabolism. The proposed model involves two DNA damage response proteins, SIRT1 and PARP1, that are each consumers of nicotinamide adenine dinucleotide (NAD), a metabolite involved in oxidation-reduction reactions and in ATP synthesis. This model builds on two key findings: 1) that SIRT1 (a protein deacetylase) is involved in both the positive (i.e. transcriptional activation) and negative (i.e. transcriptional repression) arms of the circadian regulation and 2) that PARP1 is a major consumer of NAD during the DNA damage response. In our simulations, we observe that increased PARP1 activity may be able to trigger SIRT1-induced circadian phase advancements by decreasing SIRT1 activity through competition for NAD supplies. We show how this competitive inhibition may operate through protein acetylation in conjunction with phosphorylation, consistent with reported observations. These findings suggest a possible mechanism through which multiple perturbations, each dominant during different points of the circadian cycle, may result in the phase advancement of the circadian clock seen during DNA damage.

Format: SBML (L2V4)

Annotations: hasProperty; Mathematical Modelling Ontology Ordinary differential equation model